hentriaconta-3,6,9,12,15,19,22,25,28-nonaene biosynthesis

Organisms with evidence: Shewanella oneidensis MR-1
Source: MetaCyc
The source copy stores no step order; order and directions below are inferred from shared metabolites.

Reactions in order:
1. 2 hexadeca-4,7,10,13-tetraene-1-oyl-CoA + H2O => (6Z,9Z,12Z,15Z)-3-oxo-2-[(2Z,5Z,8Z,11Z)-tetradeca-2,5,8,11-tetraen-1-yl]octadeca-6,9,12,15-tetraenoate + 2 coenzyme A + H+ (EC 2.3.3.20; RXN-18560)
   enzyme: hentriaconta-3,6,9,12,19,22,25,28-octaene-16-one-15-oyl-CoA hydrolase [Shewanella oneidensis], encoded by oleA (SO_1742)
2. (6Z,9Z,12Z,15Z)-3-oxo-2-[(2Z,5Z,8Z,11Z)-tetradeca-2,5,8,11-tetraen-1-yl]octadeca-6,9,12,15-tetraenoate + NADPH + H+ => (6Z,9Z,12Z,15Z)-3-hydroxy-2-[(2Z,5Z,8Z,11Z)-tetradeca-2,5,8,11-tetraen-1-yl]octadeca-6,9,12,15-tetraenoate + NADP+ (EC 1.1.1.412; RXN-18561)
   enzyme: hentriaconta-3,6,9,12,19,22,25,28-octaene-16-one-15-oate reductase [Shewanella oneidensis], encoded by oleD (SO_1745)
3. (6Z,9Z,12Z,15Z)-3-hydroxy-2-[(2Z,5Z,8Z,11Z)-tetradeca-2,5,8,11-tetraen-1-yl]octadeca-6,9,12,15-tetraenoate + ATP => 3-[(3Z,6Z,9Z,12Z)-pentadeca-3,6,9,12-tetraen-1-yl]-4-[(2Z,5Z,8Z,11Z)-tetradeca-2,5,8,11-tetraen-1-yl]oxetan-2-one + AMP + diphosphate (EC 6.1.3.1; RXN-18562)
   enzyme: 3-[(3Z,6Z,9Z,12Z)-pentadeca-3,6,9,12-tetraen-1-yl]-4-[(2Z,5Z,8Z,11Z)-tetradeca-2,5,8,11-tetraen-1-yl]oxetan-2-one synthetase [Shewanella oneidensis], encoded by oleC (SO_1744)
4. 3-[(3Z,6Z,9Z,12Z)-pentadeca-3,6,9,12-tetraen-1-yl]-4-[(2Z,5Z,8Z,11Z)-tetradeca-2,5,8,11-tetraen-1-yl]oxetan-2-one => hentriaconta-3,6,9,12,15,19,22,25,28-nonaene + CO2 (EC 4.1.1.114; RXN-18563)
   enzyme: 3-[(3Z,6Z,9Z,12Z)-pentadeca-3,6,9,12-tetraen-1-yl]-4-[(2Z,5Z,8Z,11Z)-tetradeca-2,5,8,11-tetraen-1-yl]oxetan-2-one decarboxylase [Shewanella oneidensis], encoded by oleB (SO_1743)

Genes (4): oleA, oleD, oleC, oleB

Identifier: PWY-7027
Synonyms: head-to-head hydrocarbon biosynthesis
Pathway class: Olefin Biosynthesis
Expected taxonomic range: Bacteria
References: PMID 5781029, 5785213, 4390164, 20038703, 16744199, 19168653, 20418444, 6039357, 6039356

Summary:
General Background

Organisms produce hydrocarbons of different types by different mechanisms. Several mechanisms have been described for the production of hydrocarbons from fatty acids or their intermediates, including synthesis of alkanes from fatty aldehydes by decarbonylation (see alkane biosynthesis I and alkane biosynthesis II), synthesis of long-chain olefins by head-to head condensation of fatty acids (this pathway), and production of alkenes from fatty acids by decarboxylation (see terminal olefins biosynthesis I and terminal olefins biosynthesis II).

About This Pathway

Certain microbes make olefinic long-chain hydrocarbons, generally C25 to C33, that contain a double bond near the middle of the chain. This class of compounds has been described both in Gram-positive bacteria such as Micrococcus luteus [PMID 6039357, 6039356] and Arthrobacter aurescens [PMID 19168653], and in Gram-negative bacteria such as Stenotrophomonas maltophilia [Suen88]. One such compound, hentriaconta-3,6,9,12,15,19,22,25,28-nonaene (C31:9), has been reported from multiple members of the Shewanella genus [PMID 20418444].

This class of hydrocarbons have been shown by carbon-14 labeling studies to derive from fatty acids [PMID 5781029]. The process by which these olefins are synthesized, which was described in 1929 [PMID 16744199], is known as head-to-head hydrocarbon biosynthesis and involves the coupling of the head (C1) and the α-carbon (C2) of two fatty acids in a reaction that involves decarboxylation of one of the fatty acid carboxyl groups [PMID 5785213, 4390164].

A set of 4 Stenotrophomonas maltophilia genes involved in the pathway has been reported in patent applications filed by researchers from the LS9 company [Friedman10], and was subsequently studied in Micrococcus luteus [PMID 20038703] and Shewanella oneidensis MR-1 [PMID 20418444].

The key reaction in the pathway, the condensation of two fatty acyl-CoA molecules, is catalyzed by the OleA enzyme. The enzyme from Shewanella oneidensis MR-1 is highly specific, and produces only hentriaconta-3,6,9,12,15,19,22,25,28-nonaene [PMID 20418444], while that from Stenotrophomonas maltophilia produces a much wider range of products with chain lengths of C26 to C30 [Suen88].

While the major products of the enzyme are olefins, the enzyme also produces ketones as minor products. The authors speculate that the enzyme can catalyze both decarboxilative and nondecarboxylative acyl group condensations. The nondecarboxylative condensation produces a 3-oxo acid intermediate that will decarboxylate spontaneously into a ketone [PMID 20418444].

Another study of the pathway, which was conducted with Micrococcus luteus NCTC 2665 proteins, concluded that the pathway is somewhat different, and that the substrates for OleA are one fatty acyl-CoA and one β-ketoacyl-CoA, since purified OleA protein incubated with a fatty acyl-CoA substrate alone could not catalyze the reaction without addition of Escherichia coli cell lysate. The authors speculate that additional enzymes in the lysate are necessary for conversion of some of the substrate to a β-ketoacyl-CoA form [PMID 20038703].
